Pathway: heme O biosynthesis
Organism: Mycolicibacterium paratuberculosis (strain ATCC BAA-968 / K-10) (Mycobacterium paratuberculosis)

Class: Porphyrin-containing compound metabolism

Sub-pathway: heme O from protoheme
Step 1 of 1: Protoheme IX farnesyltransferase, gene ctaB (MAP_1179), UniProt Q741B3, EC 2.5.1.141
  heme b + (2E,6E)-farnesyl diphosphate + H2O = Fe(II)-heme o + diphosphate [RHEA:28070]
  Location: Cell membrane; Multi-pass membrane protein
  Function: Converts heme B (protoheme IX) to heme O by substitution of the vinyl group on carbon 2 of heme B porphyrin ring with a hydroxyethyl farnesyl side group.
  Evidence for the pathway: by sequence model
